Data on one enzyme class from the literature (BRENDA) (part 5 of 6)
Reaction: (3S)-2,3-epoxy-2,3-dihydrosqualene = lanosterol

Variants (continued):
- H234C (products are 7% protosta-12,24-dien-3beta-ol, 4% protosta-20,24-dien-3beta-ol, 67% lanosterol, 22% parkeol); Saccharomyces cerevisiae [Wu 2006a]
- H234D (products are 58% iso-malabarica-14(16),17,21-trien-3beta-ol, 30% lanosterol, 12% parkeol); Saccharomyces cerevisiae [Wu 2006a]
- H234E (products are 49% lanosterol, 51% parkeol); Saccharomyces cerevisiae [Wu 2006a]
- H234F (products are 66% achilleol A, 14% lanosterol, 20% parkeol); Saccharomyces cerevisiae [Wu 2006a]
- H234G (products are 29% protosta-12,24-dien-3beta-ol, 7% protosta-20,24-dien-3beta-ol, 17% lanosterol, 47% parkeol); Saccharomyces cerevisiae [Wu 2006a]
- H234I (products are 70% lanosterol, 30% parkeol); Saccharomyces cerevisiae [Wu 2006a]
- H234K (no catalytic activity); Saccharomyces cerevisiae [Wu 2006a]
- H234L (products are 39% lanosterol, 31% parkeol, 30% iso-malabarica-14(16),17,21-trien-3beta-ol); Saccharomyces cerevisiae [Wu 2006a]
- H234M (products are 17% achilleol A, 10% iso-malabarica-14(16),17,21-trien-3beta-ol, 30% lanosterol, 40% parkeol); Saccharomyces cerevisiae [Wu 2006a]
- H234N (products are 23% protosta-12,24-dien-3beta-ol, 14% protosta-20,24-dien-3beta-ol, 27% lanosterol, 10% parkeol, 26% iso-malabarica-14(16),17,21-trien-3beta-ol); Saccharomyces cerevisiae [Wu 2006a]
- H234P (products are 64% lanosterol, 36% parkeol); Saccharomyces cerevisiae [Wu 2006a]
- H234Q (product is 100% lanosterol, like wild-type); Saccharomyces cerevisiae [Wu 2006a]
- H234R (no catalytic activity); Saccharomyces cerevisiae [Wu 2006a]
- H234S (product is 100% protosta-12,24-dien-3beta-ol); Saccharomyces cerevisiae [Wu 2006a]
- H234T (product is 100% parkeol); Saccharomyces cerevisiae [Wu 2006a]
- H234V (products are 42% lanosterol, 58% parkeol); Saccharomyces cerevisiae [Wu 2006a]
- H234W (product is 100% parkeol); Saccharomyces cerevisiae [Wu 2006a]
- H234W/Y510V (the mutant produces achilleol A, (13H)-isomalabarica-14(26),17E,21-trien-3beta-ol, and lanosterol at a 2:8:90 ratio from (S)-2,3-oxidosqualene); Saccharomyces cerevisiae [Wu 2008a]
- H234W/Y510W (mutant produces achilleol A from (S)-2,3-oxidosqualene); Saccharomyces cerevisiae [Wu 2008a]
- H234W/Y510W (site-directed mutagenesis, the double mutation alters the ERG7 function to achilleol A synthase activity and generates achilleol A as the sole product); Saccharomyces cerevisiae [Chang 2013]
- H234Y (products are 14% achilleol A, 26% protosta-12,24-dien-3beta-ol, 51% lanosterol, 9% parkeol); Saccharomyces cerevisiae [Wu 2006a]
- H234Y/Y510A (the mutant produces lanosterol from (S)-2,3-oxidosqualene (wild type reaction)); Saccharomyces cerevisiae [Wu 2008a]
- H469-C472del (deletion allele, inactive); Rattus norvegicus [Mori 2006]
- I705A (the mutant produces 78% lanosterol, 13% (13alphaH)-isomalabarica-14E,17E,21-dien-3beta-ol, 8% (13alphaH)-isomalabarica-14Z,17E,21-dien-3beta-ol, 0.3% protosta-13(17),24-dien-3beta-ol, and 0.7% protosta-16,24-dien-3beta-ol from (3S)-2,3-oxidosqualene); Saccharomyces cerevisiae [Wu 2011]
- I705C (the mutant produces 72% lanosterol, 16% (13alphaH)-isomalabarica-14E,17E,21-dien-3beta-ol, 11.7% (13alphaH)-isomalabarica-14Z,17E,21-dien-3beta-ol, and 0.3% protosta-13(17),24-dien-3beta-ol from (3S)-2,3-oxidosqualene); Saccharomyces cerevisiae [Wu 2011]
- I705D (the mutant produces 37% lanosterol, 32% (13alphaH)-isomalabarica-14E,17E,21-dien-3beta-ol, 30% (13alphaH)-isomalabarica-14Z,17E,21-dien-3beta-ol, and 1% protosta-13(17),24-dien-3beta-ol from (3S)-2,3-oxidosqualene); Saccharomyces cerevisiae [Wu 2011]
- I705F (the mutant produces 25% lanosterol, 21(13alphaH)-isomalabarica-14(26),17E,21-trien-3beta-ol, 6% 17alpha-protosta-20,24-dien-3beta-ol, 42% 17alpha-protosta-20(22),24-dien-3beta-ol from, and 6% protosta-16,24-dien-3beta-ol from (3S)-2,3-oxidosqualene); Saccharomyces cerevisiae [Wu 2011]
- I705G (the mutant produces 35% lanosterol, 23% (13alphaH)-isomalabarica-14E,17E,21-dien-3beta-ol, 34% (13alphaH)-isomalabarica-14Z,17E,21-dien-3beta-ol, 6% protosta-13(17),24-dien-3beta-ol, 1% 17alpha-protosta-20(22),24-dien-3beta-ol and 1% protosta-16,24-dien-3beta-ol from (3S)-2,3-oxidosqualene); Saccharomyces cerevisiae [Wu 2011]
- I705K (the mutant produces 12% lanosterol, 26.5% (13alphaH)-isomalabarica-14E,17E,21-dien-3beta-ol, 53.1% (13alphaH)-isomalabarica-14Z,17E,21-dien-3beta-ol, 7.6% protosta-13(17),24-dien-3beta-ol, and 0.8% protosta-16,24-dien-3beta-ol from (3S)-2,3-oxidosqualene); Saccharomyces cerevisiae [Wu 2011]
- I705L (the mutant produces 100% lanosterol from (3S)-2,3-oxidosqualene (wild-type activity)); Saccharomyces cerevisiae [Wu 2011]
- I705M (the mutant produces 88% lanosterol, 6% (13alphaH)-isomalabarica-14E,17E,21-dien-3beta-ol, and 6% (13alphaH)-isomalabarica-14Z,17E,21-dien-3beta-ol from (3S)-2,3-oxidosqualene); Saccharomyces cerevisiae [Wu 2011]
- I705N (the mutant produces 19% lanosterol, 41% (13alphaH)-isomalabarica-14E,17E,21-dien-3beta-ol, 37% (13alphaH)-isomalabarica-14Z,17E,21-dien-3beta-ol, and 3% protosta-13(17),24-dien-3beta-ol from (3S)-2,3-oxidosqualene); Saccharomyces cerevisiae [Wu 2011]
- I705P (the mutant produces 81.9% lanosterol, 0.1% (13alphaH)-isomalabarica-14E,17E,21-dien-3beta-ol, 15% (13alphaH)-isomalabarica-14Z,17E,21-dien-3beta-ol, and 3% protosta-16,24-dien-3beta-ol from (3S)-2,3-oxidosqualene); Saccharomyces cerevisiae [Wu 2011]
- I705Q (the mutant produces 25% lanosterol, 39% (13alphaH)-isomalabarica-14E,17E,21-dien-3beta-ol, 31% (13alphaH)-isomalabarica-14Z,17E,21-dien-3beta-ol, and 5% protosta-13(17),24-dien-3beta-ol from (3S)-2,3-oxidosqualene); Saccharomyces cerevisiae [Wu 2011]
- I705S (the mutant produces 12% lanosterol, 42% (13alphaH)-isomalabarica-14E,17E,21-dien-3beta-ol, 44% (13alphaH)-isomalabarica-14Z,17E,21-dien-3beta-ol, 1% protosta-13(17),24-dien-3beta-ol, and 1%protosta-16,24-dien-3beta-ol from (3S)-2,3-oxidosqualene); Saccharomyces cerevisiae [Wu 2011]
- I705T (the mutant produces 22% lanosterol, 36% (13alphaH)-isomalabarica-14E,17E,21-dien-3beta-ol, 41% (13alphaH)-isomalabarica-14Z,17E,21-dien-3beta-ol, and 1% protosta-13(17),24-dien-3beta-ol from (3S)-2,3-oxidosqualene); Saccharomyces cerevisiae [Wu 2011]
- I705V (the mutant produces 75% lanosterol, 10% (13alphaH)-isomalabarica-14E,17E,21-dien-3beta-ol, and 15% (13alphaH)-isomalabarica-14Z,17E,21-dien-3beta-ol from (3S)-2,3-oxidosqualene); Saccharomyces cerevisiae [Wu 2011]
- N478H/V482I (change of amino acids crucial for specificity to the cycloartenol synthase type. Mutant produces 4% lanosterol, 83% parkeol, and 13% cycloartenol from substrate (S)-2,3-epoxysqualene); Lotus japonicus [Sawai 2006]
- Q450H (site-directed mutagenesis, the mutant shows an altered product profile compared to the wild-type enzyme produng exclusively achilleol A as product); Saccharomyces cerevisiae [Liu 2012]
- Q450H/V454I (site-directed mutagenesis, the mutant shows an altered product profile compared to the wild-type enzyme producing lanosterol, (13alphaH)-isomalabarica-14(26),17E,21-trien-3beta-ol, and protosta-16,24-dien-3beta-ol); Saccharomyces cerevisiae [Liu 2012]
- T384Y (site-directed mutagenesis, the mutant shows an altered product profile compared to the wild-type enzyme producing lanosterol, parkeol, and 9beta-lanosta-7,24-dien-3beta-ol); Saccharomyces cerevisiae [Liu 2012]
- T384Y/Q450H (site-directed mutagenesis, the mutant shows an altered product profile compared to the wild-type enzyme producing mainly parkeol and very low amounts of 9beta-lanosta-7,24-dien-3beta-ol and lanosterol); Saccharomyces cerevisiae [Liu 2012]
- T384Y/Q450H/V454I (site-directed mutagenesis, the mutant produces exclusively reaction intermediate parkeol but not lanosterol as the sole end product); Saccharomyces cerevisiae [Liu 2012]
- T384Y/V454I (site-directed mutagenesis, the mutant shows an altered product profile compared to the wild-type enzyme producing mainly parkeol and lower amounts of 9beta-lanosta-7,24-dien-3beta-ol and lanosterol); Saccharomyces cerevisiae [Liu 2012]
- T509G (site-directed mutagenesis, the mutant shows an altered product profile compared to the wild-type enzyme, overview); Saccharomyces cerevisiae [Chang 2013]
- V454A (results in the production of an additional truncated monocyclic achilleol A); Saccharomyces cerevisiae [Wu 2004b]
- V454G (results in the production of an additional truncated monocyclic achilleol A); Saccharomyces cerevisiae [Wu 2004b]
- V454I (site-directed mutagenesis, the mutant shows an altered product profile compared to the wild-type enzyme producing mainly lanosterol and a low amount of (13alphaH)-isomalabarica-14(26),17E,21-trien-3beta-ol); Saccharomyces cerevisiae [Liu 2012]
- W232A (products are 18.1% protosta-12,24-dien-3beta-ol, 47.1% lanosterol, 34.8% parkeol); Saccharomyces cerevisiae [Wu 2006b]
- W232C (products are 18% protosta-12,24-dien-3beta-ol, 31.8% lanosterol, 50.2% parkeol); Saccharomyces cerevisiae [Wu 2006b]
- W232D (products are 7.9% protosta-12,24-dien-3beta-ol, 84.8% lanosterol, 7.3% parkeol); Saccharomyces cerevisiae [Wu 2006b]
- W232E (products are 14% protosta-12,24-dien-3beta-ol, 49.2% lanosterol, 36.8% parkeol); Saccharomyces cerevisiae [Wu 2006b]
- W232F (products are 8.4% protosta-12,24-dien-3beta-ol, 74.4% lanosterol, 17,2% parkeol); Saccharomyces cerevisiae [Wu 2006b]
- W232G (products are 8.4% protosta-12,24-dien-3beta-ol, 74.4% lanosterol, 17.2% parkeol); Saccharomyces cerevisiae [Wu 2006b]
- W232H (products are 27.8% protosta-12,24-dien-3beta-ol, 35% lanosterol, 37.2% parkeol); Saccharomyces cerevisiae [Wu 2006b]
- W232I (products are 23.5% protosta-12,24-dien-3beta-ol, 33% lanosterol, 43.5% parkeol); Saccharomyces cerevisiae [Wu 2006b]
- W232K (no catalytic activity); Saccharomyces cerevisiae [Wu 2006b]
- W232L (products are 14.5% protosta-12,24-dien-3beta-ol, 27.8% lanosterol, 57.7% parkeol); Saccharomyces cerevisiae [Wu 2006b]
- W232M (products are 10.9% protosta-12,24-dien-3beta-ol, 40.6% lanosterol, 48.5% parkeol); Saccharomyces cerevisiae [Wu 2006b]
- W232N (products are 10.7% protosta-12,24-dien-3beta-ol, 59.5% lanosterol, 29.8% parkeol); Saccharomyces cerevisiae [Wu 2006b]
- W232P (products are 4.4% protosta-12,24-dien-3beta-ol, 82.9% lanosterol, 12.7% parkeol); Saccharomyces cerevisiae [Wu 2006b]
- W232Q (products are 24.6% protosta-12,24-dien-3beta-ol, 32.1% lanosterol, 43.3% parkeol); Saccharomyces cerevisiae [Wu 2006b]
- W232R (no catalytic activity); Saccharomyces cerevisiae [Wu 2006b]
- W232S (products are 10.7% protosta-12,24-dien-3beta-ol, 59% lanosterol, 30.3% parkeol); Saccharomyces cerevisiae [Wu 2006b]
- W232T (products are 14.3% protosta-12,24-dien-3beta-ol, 61.7% lanosterol, 24% parkeol); Saccharomyces cerevisiae [Wu 2006b]
- W232V (products are 19.3% protosta-12,24-dien-3beta-ol, 34% lanosterol, 46.7% parkeol); Saccharomyces cerevisiae [Wu 2006b]
- W232Y (products are 4.2% protosta-12,24-dien-3beta-ol, 94.2% lanosterol, 1.6% parkeol); Saccharomyces cerevisiae [Wu 2006b]
- W587F (site-directed mutagenesis, the mutant shows an altered product profile compared to the wild-type enzyme, overview); Saccharomyces cerevisiae [Chang 2013]
- W587Y (site-directed mutagenesis, the mutant shows an altered product profile compared to the wild-type enzyme, overview); Saccharomyces cerevisiae [Chang 2013]
- Y510A (produces lanosterol, parkeol and achilleol A in a 39:34:27 ratio); Saccharomyces cerevisiae [Wu 2004b]
- Y510A (site-directed mutagenesis, the mutant shows an altered product profile compared to the wild-type enzyme, overview); Saccharomyces cerevisiae [Chang 2013]
- Y510C (site-directed mutagenesis, the mutant shows an altered product profile compared to the wild-type enzyme, overview); Saccharomyces cerevisiae [Chang 2013]
- Y510F (produces lanosterol and isomalabaricatrienol in a 95:5 ratio in strain RXY6, while in strain SMY8, the ratio is 10:90); Saccharomyces cerevisiae [Lodeiro 2006]
- Y510H (incomplete cyclization, produces achilleol (45%), lanosterol (42%), parkeol (9%), and isomalabaricatrienol (4%)); Saccharomyces cerevisiae [Lodeiro 2006]
- Y510H (site-directed mutagenesis, the mutant shows an altered product profile compared to the wild-type enzyme, overview); Saccharomyces cerevisiae [Chang 2013]
- Y510K (fails to maintain cell viability in the absence of ergosterol, in the presence of ergosterol the mutant produces achilleol A and camelliol C in a ratio of 86:14); Saccharomyces cerevisiae [Wu 2004b]
- Y510K (inactive); Saccharomyces cerevisiae [Wu 2008a]
- Y510K (site-directed mutagenesis, the mutant shows an altered product profile compared to the wild-type enzyme, overview); Saccharomyces cerevisiae [Chang 2013]
- Y510L (site-directed mutagenesis, the mutant shows an altered product profile compared to the wild-type enzyme, overview); Saccharomyces cerevisiae [Chang 2013]
- Y510S (site-directed mutagenesis, the mutant shows an altered product profile compared to the wild-type enzyme, overview); Saccharomyces cerevisiae [Chang 2013]
- Y510W (fails to maintain cell viability in the absence of ergosterol, in the presence of ergosterol the mutant produces achilleol A and camelliol C in a ratio of 96:4); Saccharomyces cerevisiae [Wu 2004b]
- Y510W (inactive); Saccharomyces cerevisiae [Wu 2008a]
- Y510W (site-directed mutagenesis, the mutant shows an altered product profile compared to the wild-type enzyme, overview); Saccharomyces cerevisiae [Chang 2013]
- Y707A (the mutant produces 18.9% (9R,10S)-polypoda-8(26),13E,17E,21-tetraen-3beta-ol, 56.9% lanosterol, 19.9% 9beta-lanosta-7,24-dien-3beta-ol, and 4.3% parkeol from (S)-2,3-oxidosqualene); Saccharomyces cerevisiae [Wu 2008c]
- Y707C (the mutant produces 6% (9R,10S)-polypoda-8(26),13E,17E,21-tetraen-3beta-ol, 47.1% lanosterol, 42.6% 9beta-lanosta-7,24-dien-3beta-ol, and 4.3% parkeol from (S)-2,3-oxidosqualene); Saccharomyces cerevisiae [Wu 2008c]
- Y707D (the mutant produces 21.8% (9R,10S)-polypoda-8(26),13E,17E,21-tetraen-3beta-ol, 67.3% lanosterol, 7.6% 9beta-lanosta-7,24-dien-3beta-ol, and 3.3% parkeol from (S)-2,3-oxidosqualene); Saccharomyces cerevisiae [Wu 2008c]
- Y707E (the mutant produces 12.3% (9R,10S)-polypoda-8(26),13E,17E,21-tetraen-3beta-ol, 70.8% lanosterol, 10.5% 9beta-lanosta-7,24-dien-3beta-ol, and 6.4% parkeol from (S)-2,3-oxidosqualene); Saccharomyces cerevisiae [Wu 2008c]
- Y707F (the mutant produces 89.2% lanosterol, 3.1% parkeol, and 7.7% 9beta-lanosta-7,24-dien-3beta-ol from (S)-2,3-oxidosqualene); Saccharomyces cerevisiae [Wu 2008c]
- Y707G (the mutant produces 28.3% (9R,10S)-polypoda-8(26),13E,17E,21-tetraen-3beta-ol, 48.2% lanosterol, 16.3% 9beta-lanosta-7,24-dien-3beta-ol, and 7.2% parkeol from (S)-2,3-oxidosqualene); Saccharomyces cerevisiae [Wu 2008c]
- Y707H (the mutant produces 83.6% (9R,10S)-polypoda-8(26),13E,17E,21-tetraen-3beta-ol, 4.7% lanosterol, 6.2% 9beta-lanosta-7,24-dien-3beta-ol, and 5.5% parkeol from (S)-2,3-oxidosqualene); Saccharomyces cerevisiae [Wu 2008c]
- Y707I (the mutant produces 87.9% lanosterol and 12.1% 9beta-lanosta-7,24-dien-3beta-ol from (S)-2,3-oxidosqualene); Saccharomyces cerevisiae [Wu 2008c]
- Y707K (the mutant produces 100% lanosterol from (S)-2,3-oxidosqualene (wild type reaction)); Saccharomyces cerevisiae [Wu 2008c]
- Y707L (the mutant produces 85.3% lanosterol and 14.7% 9beta-lanosta-7,24-dien-3beta-ol from (S)-2,3-oxidosqualene); Saccharomyces cerevisiae [Wu 2008c]
- Y707M (the mutant produces 100% lanosterol from (S)-2,3-oxidosqualene (wild type reaction)); Saccharomyces cerevisiae [Wu 2008c]
- Y707N (the mutant produces 100% lanosterol from (S)-2,3-oxidosqualene (wild type reaction)); Saccharomyces cerevisiae [Wu 2008c]
- Y707P (the mutant produces 100% lanosterol from (S)-2,3-oxidosqualene (wild type reaction)); Saccharomyces cerevisiae [Wu 2008c]
- Y707Q (the mutant produces 82% (9R,10S)-polypoda-8(26),13E,17E,21-tetraen-3beta-ol, 4.3% lanosterol, and 13.7% parkeol from (S)-2,3-oxidosqualene); Saccharomyces cerevisiae [Wu 2008c]
- Y707R (inactive); Saccharomyces cerevisiae [Wu 2008c]
- Y707S (the mutant produces 21.3% (9R,10S)-polypoda-8(26),13E,17E,21-tetraen-3beta-ol, 42.9% lanosterol, 20.5% 9beta-lanosta-7,24-dien-3beta-ol, and 15.3% parkeol from (S)-2,3-oxidosqualene); Saccharomyces cerevisiae [Wu 2008c]
- Y707T (the mutant produces 9.8% (9R,10S)-polypoda-8(26),13E,17E,21-tetraen-3beta-ol, 65.1% lanosterol, 13.5% 9beta-lanosta-7,24-dien-3beta-ol, and 11.6% parkeol from (S)-2,3-oxidosqualene); Saccharomyces cerevisiae [Wu 2008c]
- Y707V (the mutant produces 100% lanosterol from (S)-2,3-oxidosqualene (wild type reaction)); Saccharomyces cerevisiae [Wu 2008c]
- Y707W (the mutant produces 100% lanosterol from (S)-2,3-oxidosqualene (wild type reaction)); Saccharomyces cerevisiae [Wu 2008c]
- Y707X (the mutant produces (9R,10S)-polypoda-8(26),13E,17E,21-tetraen-3beta-ol, in addition to lanosterol, parkeol, and 9beta-lanosta-7,24-dien-3beta-ol from (S)-2,3-oxidosqualene); Saccharomyces cerevisiae [Wu 2008a]

Subunits:
- x * 26000, SDS-PAGE; Saccharomyces cerevisiae [Corey 1991]
- x * 65000, SDS-PAGE; Rattus norvegicus [Moore 1992]
- x * 72000, SDS-PAGE, x * 76000, calculated; Methylococcus capsulatus [Lamb 2007]
- x * 80000, SDS-PAGE; Saccharomyces cerevisiae [Corey 1994]
- x * 82700, about, sequence calculation; Ganoderma lucidum [Zhang 2017]
- x * 83000, calculation from nucleotide sequence; Saccharomyces cerevisiae [Corey 1994]
- x * 83400, calculation from nucleotide sequence; Saccharomyces cerevisiae [Shi 1994]
- x * 90000, SDS-PAGE; Sus scrofa [Duriatti 1988]
- x * 90000, SDS-PAGE, x * 94000, calculated for thioredoxin-enzyme fusion protein; Methylococcus capsulatus [Nakano 2007]
- dimer (2 * 70000, SDS-PAGE); Bos taurus [Wu 2004a]
- dimer (2 * 75000, SDS-PAGE); Rattus norvegicus [Kusano 1991]
- monomer (1 * 80000, SDS-PAGE); Homo sapiens [Ruf 2004]
- monomer (crystal analysis); Homo sapiens, Sus scrofa [Huff 2005]

Molecular weight:
- 140000 Da (non-denaturing PAGE); Bos taurus [Wu 2004a]
- 26000 Da (x * 26000, SDS-PAGE); Saccharomyces cerevisiae [Corey 1991]
- 65000 Da (x * 65000, SDS-PAGE); Rattus norvegicus [Moore 1992]
- 70000 Da (2 * 70000, SDS-PAGE); Bos taurus [Wu 2004a]
- 72000 Da (x * 72000, SDS-PAGE, x * 76000, calculated); Methylococcus capsulatus [Lamb 2007]
- 75000 Da (2 * 75000, SDS-PAGE); Rattus norvegicus [Kusano 1991]
- 76000 Da (x * 72000, SDS-PAGE, x * 76000, calculated); Methylococcus capsulatus [Lamb 2007]
- 78000 Da; Rattus norvegicus, Saccharomyces cerevisiae, Candida albicans [Cattel 1998]
- 80000 Da (1 * 80000, SDS-PAGE); Homo sapiens [Ruf 2004]
- 80000 Da (x * 80000, SDS-PAGE); Saccharomyces cerevisiae [Corey 1994]
- 83000 Da (SDS-PAGE); Pneumocystis carinii [Joffrion 2010]
- 83000 Da (x * 83000, calculation from nucleotide sequence); Saccharomyces cerevisiae [Corey 1994]
- 86000 Da (equilibrium sedimentation); Homo sapiens [Ruf 2004]
- 90000 Da (gel filtration); Sus scrofa [Yamamoto 1969]
- 90000 Da (x * 90000, SDS-PAGE); Sus scrofa [Duriatti 1988]
- 90000 Da (x * 90000, SDS-PAGE, x * 94000, calculated for thioredoxin-enzyme fusion protein); Methylococcus capsulatus [Nakano 2007]
- 94000 Da (x * 90000, SDS-PAGE, x * 94000, calculated for thioredoxin-enzyme fusion protein); Methylococcus capsulatus [Nakano 2007]

pH optimum:
- 6.2; Saccharomyces cerevisiae [Hoshino 1991]
- 7.4; Bos taurus [Wu 2004a]
- 7.4 (assay at); Sus scrofa [Hoshino 2012]

pH range:
- 6-9 (pH 6.0: about 20% of maximal activity, pH 7.0: about 90% of maximal activity, pH 9.0: about 50% of maximal activity); Bos taurus [Wu 2004a]

Temperature optimum:
- 37 °C; Bos taurus [Wu 2004a]
- 37 °C (assay at); Sus scrofa [Hoshino 2012]

Temperature range:
- 25-50 °C (optimal activity between 25°C and 50°C with a maximum at 37°C); Bos taurus [Wu 2004a]

pI:
- 6.26 (sequence calculation); Ganoderma lucidum [Zhang 2017]

Stability:
- mutants C457D/E526C and C457D/E526A are not stable at 35°C; Saccharomyces cerevisiae [Oliaro-Bosso 2005]
- rapid loss of activity on freezing and thawing; Sus scrofa [Dean 1967]

Storage:
- -20°C or -80°C, phosphate buffer, in presence of Triton and DTT, stable for up to 6 months; Bos taurus [Wu 2004a]
- -70°C, stable for at least several months; Sus scrofa [Yamamoto 1969]
- -80°C, 10% glycerol, stable for at least 1 year; Homo sapiens [Ruf 2004]
- 0°C, 2 weeks, stable; Saccharomyces cerevisiae [Corey 1991]
- 0°C, stable; Sus scrofa [Dean 1967]
- 4°C, in presence of sodium azide, 5% loss of activity after 40 days; Sus scrofa [Duriatti 1988]

Crystal structure:
- hanging-drop vapor-diffusion method; Homo sapiens [Ruf 2004]

Cloning:
- expressed in an ERG7-null mutant of Saccharomyces cerevisiae; Pneumocystis carinii [Joffrion 2010]
- expressed in Saccharomyces cerevisiae GIL77 cells; Aspergillus fumigatus [Kimura 2010]
- expressed in Saccharomyces cerevisiae strain erg7; Ganoderma lucidum [Shang 2010]
- expression in Escherichia coli; Methylococcus capsulatus [Nakano 2007, Lamb 2007]
- expression in Pichia pastoris; Homo sapiens [Ruf 2004, Galli 2007]
- expression in Saccharomyces cerevisiae; Candida albicans, Rattus norvegicus, Trypanosoma cruzi, Homo sapiens, Pneumocystis carinii, Arabidopsis thaliana [Kelly 1990, Abe 1995, Joubert 2001, Sakano 2005, Mori 2006, Oliaro-Bosso 2004, Kolesnikova 2006, Galli 2007, Suzuki 2006]
- expression in yeast strains RXY6 and SMY8; Saccharomyces cerevisiae [Lodeiro 2006]
- gene LAS1, recombinant expression in Solanum tuberosum leaves using the transformation method with Agrobacterium tumefaciens strain EHA 105. Overexpression of the Arabidopsis LAS in transgenic potato modifies phytosterol and steroidal glycoalkaloid metabolite levels and the transcript levels of the respective biosynthetic genes. LAS1 pverexpression in Solanum tnerosum leaves results in increased steroidal glycoalkaloid level and reduced phytosterol level in the leaves, while the steroidal glycoalkaloid level in the tuber flesh is reduced; Arabidopsis thaliana [Kumar 2017]
- identification of a putative LAS gene from potato (StLAS-like) and OSC activity verification in a yeast complementation assay by expression of the potato enzyme in LAS-deficient Saccharomyces cerevisiae strain GIL77. Analyses of StLAS-like transcript levels and StLAS-like::GUS reporter assays indicate different spatial expression in potato. Promoter sequence and activity analysis; Solanum tuberosum [Kumar 2017]
- LS gene from Ganoderma lingzhi, DNA and amino acid sequence determination and analysis, sequence comparisons and phylogenetic analysis, recombinant overexpression in Ganoderma lucidum, subcloning in Escherichia coli strain JM109, quantitative real-time PCR enzyme expression analysis; Ganoderma lucidum [Zhang 2017]
- mutants are expressed in Saccharomyces cerevisiae strain TKW14; Saccharomyces cerevisiae [Wu 2008c]

Enzyme: EC 5.4.99.7: Lanosterol synthase.

References:
[Dean 1967] Dean, P.D.G.; Ortiz de Montellano, P.R.; Bloch, K.; Corey, E.J. A soluble 2,3-oxidosqualene sterol cyclase (1967), J. Biol. Chem., 242, 3014-3015.
[Yamamoto 1969] Yamamoto, S.; Lin, K.; Bloch, K. Some properties of the microsomal 2,3-oxidosqualene sterol cyclase (1969), Proc. Natl. Acad. Sci. USA, 63, 110-117.
[Shi 1994] Shi, Z.; Buntel, C.J.; Griffin, J.H. Isolation and characterization of the gene encoding 2,3-oxidosqualene-lanosterol cyclase from Saccharomyces cerevisiae (1994), Proc. Natl. Acad. Sci. USA, 91, 7370-7374.
[Corey 1994] Corey, E.J.; Matsuda, S.P.T.; Bartel, B. Molecular cloning, characterization, and overexpression of ERG7, the Saccharomyces cerevisiae gene encoding lanosterol synthase (1994), Proc. Natl. Acad. Sci. USA, 91, 2211-2215.
[Duriatti 1988] Duriatti, A.; Schuber, F. Partial purification of 2,3-oxidosqualene-lanosterol cyclase from hog-liver. Evidence for functional thiol residue (1988), Biochem. Biophys. Res. Commun., 151, 1378-1385.
[Hoshino 1991] Hoshino, T.; Williams, H.J.; Chung, Y.; Ian Scott, A. Partial purification and characterization of oxidosqualene-lanosterol cyclase from baker's yeast (1991), Tetrahedron, 47, 5925-5932.
[Corey 1991] Corey, E.J.; Matsuda, S.P.T. Purification of the 2,3-oxidosqualene-lanosterol cyclase from Saccharomyces cerevisiae (1991), J. Am. Chem. Soc., 113, 8172-8174.
[Kelly 1990] Kelly, R.; Miller, S.M.; Lai, M.H.; Kirsch, D.R. Cloning and characterization of the 2,3-oxidosqualene cyclase-coding gene of Candida albicans (1990), Gene, 87, 177-183.
[Kusano 1991] Kusano, M.; Abe, I.; Sankawa, U.; Ebizuka, Y. Purification and some properties of squalene 2,3-epoxide: lanosterol cyclase from rat liver (1991), Chem. Pharm. Bull., 39, 239-241.
[Moore 1992] Moore, W.R.; Schatzman, G.L. Purification of 2,3-oxidosqualene cyclase from rat liver (1992), J. Biol. Chem., 267, 22003-22006.
[Abe 1995] Abe, I.; Prestwich, G.D. Molecular cloning, characterization, and functional expression of rat oxidosqualene cyclase cDNA (1995), Proc. Natl. Acad. Sci. USA, 92, 9274-9278.
[Wu 2004a] Wu, T.K.; Huang, C.Y.; Ko, C.Y.; Chang, C.H.; Chen, Y.J.; Liao, H.K. Purification, tandem mass characterization, and inhibition studies of oxidosqualene-lanosterol cyclase enzyme from bovine liver (2004), Arch. Biochem. Biophys., 421, 42-53.
[Ruf 2004] Ruf, A.; Muller, F.; D'Arcy, B.; Stihle, M.; Kusznir, E.; Handschin, C.; Morand, O.H.; Thoma, R. The monotopic membrane protein human oxidosqualene cyclase is active as monomer (2004), Biochem. Biophys. Res. Commun., 315, 247-254.
[Cattel 1998] Cattel, L.; Ceruti, M. Inhibitors of 2,3-oxidosqualene cyclase as tools for studying the mechanism and function of the enzyme (1998), Crit. Rev. Biochem. Mol. Biol., 33, 353-373.
[Joubert 2001] Joubert, B.M.; Buckner, F.S.; Matsuda, S.P.T. Trypanosome and animal lanosterol synthases use different catalytic motifs (2001), Org. Lett., 3, 1957-1960.
[Sakano 2005] Sakano, Y.; Mutsuga, M.; Tanaka, R.; Suganuma, H.; Inakuma, T.; Toyoda, M.; Goda, Y.; Shibuya, M.; Ebizuka, Y. Inhibition of human lanosterol synthase by the constituents of Colocasia esculenta (taro) (2005), Biol. Pharm. Bull., 28, 299-304.
[Wu 2004b] Wu, T.K.; Chang, C.H. Enzymatic formation of multiple triterpenes by mutation of tyrosine 510 of the oxidosqualene-lanosterol cyclase from Saccharomyces cerevisiae (2004), ChemBioChem, 5, 1712-1715.
[Oliaro-Bosso 2005] Oliaro-Bosso, S.; Schulz-Gasch, T.; Balliano, G.; Viola, F. Access of the substrate to the active site of yeast oxidosqualene cyclase: an inhibition and site-directed mutagenesis approach (2005), ChemBioChem, 6, 2221-2228.
[Mori 2006] Mori, M.; Li, G.; Abe, I.; Nakayama, J.; Guo, Z.; Sawashita, J.; Ugawa, T.; Nishizono, S.; Serikawa, T.; Higuchi, K.; Shumiya, S. Lanosterol synthase mutations cause cholesterol deficiency-associated cataracts in the Shumiya cataract rat (2006), J. Clin. Invest., 116, 395-404.
[Oliaro-Bosso 2004] Oliaro-Bosso, S.; Viola, F.; Matsuda, S.; Cravotto, G.; Tagliapietra, S.; Balliano, G. Umbelliferone aminoalkyl derivatives as inhibitors of oxidosqualene cyclases from Saccharomyces cerevisiae, Trypanosoma cruzi, and Pneumocystis carinii (2004), Lipids, 39, 1007-1012.
[Lodeiro 2006] Lodeiro, S.; Wilson, W.K.; Shan, H.; Matsuda, S.P. A putative precursor of isomalabaricane triterpenoids from lanosterol synthase mutants (2006), Org. Lett., 8, 439-442.
[Huff 2005] Huff, M.W.; Telford, D.E. Lord of the rings--the mechanism for oxidosqualene:lanosterol cyclase becomes crystal clear (2005), Trends Pharmacol. Sci., 26, 335-340.
[Kolesnikova 2006] Kolesnikova, M.D.; Xiong, Q.; Lodeiro, S.; Hua, L.; Matsuda, S.P. Lanosterol biosynthesis in plants (2006), Arch. Biochem. Biophys., 447, 87-95.
[Galli 2007] Galli, U.; Oliaro-Bosso, S.; Taramino, S.; Venegoni, S.; Pastore, E.; Tron, G.C.; Balliano, G.; Viola, F.; Sorba, G. Design, synthesis, and biological evaluation of new (2E,6E)-10-(dimethylamino)-3,7-dimethyl-2,6-decadien-1-ol ethers as inhibitors of human and Trypanosoma cruzi oxidosqualene cyclase (2007), Bioorg. Med. Chem. Lett., 17, 220-224.
[Nakano 2007] Nakano, C.; Motegi, A.; Sato, T.; Onodera, M.; Hoshino, T. Sterol biosynthesis by a prokaryote: first in vitro identification of the genes encoding squalene epoxidase and lanosterol synthase from Methylococcus capsulatus (2007), Biosci. Biotechnol. Biochem., 71, 2543-2550.
[Wu 2006a] Wu, T.K.; Liu, Y.T.; Chang, C.H.; Yu, M.T.; Wang, H.J. Site-saturated mutagenesis of histidine 234 of Saccharomyces cerevisiae oxidosqualene-lanosterol cyclase demonstrates dual functions in cyclization and rearrangement reactions (2006), J. Am. Chem. Soc., 128, 6414-6419.
[Lamb 2007] Lamb, D.C.; Jackson, C.J.; Warrilow, A.G.; Manning, N.J.; Kelly, D.E.; Kelly, S.L. Lanosterol biosynthesis in the prokaryote Methylococcus capsulatus: insight into the evolution of sterol biosynthesis (2007), Mol. Biol. Evol., 24, 1714-1721.
[Wu 2006b] Wu, T.K.; Yu, M.T.; Liu, Y.T.; Chang, C.H.; Wang, H.J.; Diau, E.W. Tryptophan 232 within oxidosqualene-lanosterol cyclase from Saccharomyces cerevisiae influences rearrangement and deprotonation but not cyclization reactions (2006), Org. Lett., 8, 1319-1322.
[Suzuki 2006] Suzuki, M.; Xiang, T.; Ohyama, K.; Seki, H.; Saito, K.; Muranaka, T.; Hayashi, H.; Katsube, Y.; Kushiro, T.; Shibuya, M.; Ebizuka, Y. Lanosterol synthase in dicotyledonous plants (2006), Plant Cell Physiol., 47, 565-571.
[Sawai 2006] Sawai, S.; Akashi, T.; Sakurai, N.; Suzuki, H.; Shibata, D.; Ayabe, S.; Aoki, T. Plant lanosterol synthase: divergence of the sterol and triterpene biosynthetic pathways in eukaryotes (2006), Plant Cell Physiol., 47, 673-677.
[Wu 2008a] Wu, T.K.; Chang, C.H.; Liu, Y.T.; Wang, T.T. Saccharomyces cerevisiae oxidosqualene-lanosterol cyclase: a chemistry-biology interdisciplinary study of the proteins structure-function-reaction mechanism relationships (2008), Chem. Rec., 8, 302-325.
[Wu 2008c] Wu, T.K.; Wang, T.T.; Chang, C.H.; Liu, Y.T.; Shie, W.S. Importance of Saccharomyces cerevisiae oxidosqualene-lanosterol cyclase tyrosine 707 residue for chair-boat bicyclic ring formation and deprotonation reactions (2008), Org. Lett., 10, 4959-4962.
[Joffrion 2010] Joffrion, T.M.; Collins, M.S.; Sesterhenn, T.; Cushion, M.T. Functional characterization and localization of Pneumocystis carinii lanosterol synthase (2010), Eukaryot. Cell, 9, 107-115.
[Kimura 2010] Kimura, M.; Kushiro, T.; Shibuya, M.; Ebizuka, Y.; Abe, I. Protostadienol synthase from Aspergillus fumigatus: functional conversion into lanosterol synthase (2010), Biochem. Biophys. Res. Commun., 391, 899-902.
[Shang 2010] Shang, C.H.; Shi, L.; Ren, A.; Qin, L.; Zhao, M.W. Molecular cloning, characterization, and differential expression of a lanosterol synthase gene from Ganoderma lucidum (2010), Biosci. Biotechnol. Biochem., 74, 974-978.
[Wu 2011] Wu, T.K.; Chang, Y.C.; Liu, Y.T.; Chang, C.H.; Wen, H.Y.; Li, W.H.; Shie, W.S. Mutation of isoleucine 705 of the oxidosqualene-lanosterol cyclase from Saccharomyces cerevisiae affects lanosterols C/D-ring cyclization and 17alpha/beta-exocyclic side chain stereochemistry (2011), Org. Biomol. Chem., 9, 1092-1097.
[Hoshino 2012] Hoshino, T.; Chiba, A.; Abe, N. Lanosterol biosynthesis: the critical role of the methyl-29 group of 2,3-oxidosqualene for the correct folding of this substrate and for the construction of the five-membered D ring (2012), Chemistry, 18, 13108-13116.
[Chang 2013] Chang, C.H.; Wen, H.Y.; Shie, W.S.; Lu, C.T.; Li, M.E.; Liu, Y.T.; Li, W.H.; Wu, T.K. Protein engineering of oxidosqualene-lanosterol cyclase into triterpene monocyclase (2013), Org. Biomol. Chem., 11, 4214-4219.
[Liu 2012] Liu, Y.T.; Hu, T.C.; Chang, C.H.; Shie, W.S.; Wu, T.K. Protein engineering of Saccharomyces cerevisiae oxidosqualene-lanosterol cyclase into parkeol synthase (2012), Org. Lett., 14, 5222-5225.
[Zhang 2017] Zhang, D.H.; Li, N.; Yu, X.; Zhao, P.; Li, T.; Xu, J.W. Overexpression of the homologous lanosterol synthase gene in ganoderic acid biosynthesis in Ganoderma lingzhi (2017), Phytochemistry, 134, 46-53 .
[Kumar 2017] Kumar, A.; Fogelman, E.; Weissberg, M.; Tanami, Z.; Veilleux, R.E.; Ginzberg, I. Lanosterol synthase-like is involved with differential accumulation of steroidal glycoalkaloids in potato (2017), Planta, 246, 1189-1202 .